Left side:
- iodide: CHEBI:16382; formula I, charge -1; SMILES [I-]
- H2O2 [hydrogen peroxide]: CHEBI:16240; formula H2O2, charge 0; SMILES OO
Right side:
- hypoiodite: CHEBI:29232; formula IO, charge -1; SMILES [O-]I
- H2O [water]: CHEBI:15377; formula H2O, charge 0; SMILES O
Reaction SMILES (left to right): [I-].[H]OO[H]>>[O-]I.[H]O[H]
Status: approved, chemically balanced.

Enzymes curated in Swiss-Prot (9 proteins, 7 organisms):
- Bos taurus (Bovine): LPO, Lactoperoxidase (P80025; physiological direction left-to-right; experimental; PMID:354515, PMID:33882424)
- Dictyostelium discoideum (Social amoeba): poxA, Peroxinectin A (Q6TMK4; physiological direction left-to-right; experimental; PMID:29242189)
- Homo sapiens (Human): MPO, Myeloperoxidase (P05164; physiological direction left-to-right; experimental; PMID:1318692); LPO, Lactoperoxidase (P22079; physiological direction left-to-right; by similarity)
- Bubalus bubalis (Domestic water buffalo): LPO, Lactoperoxidase (A5JUY8; physiological direction left-to-right; by similarity)
- Capra hircus (Goat): LPO, Lactoperoxidase (A0A452E9Y6; physiological direction left-to-right; by similarity)
- Mesocricetus auratus (Golden hamster): LPO, Lactoperoxidase (Q8R481; physiological direction left-to-right; by similarity)
- Mus musculus (Mouse): Mpo, Myeloperoxidase (P11247; physiological direction left-to-right; by similarity); Lpo, Lactoperoxidase (Q5SW46; physiological direction left-to-right; by similarity)

Literature: PMID:33882424, PMID:354515

These participants make up RHEA:69420: iodide + H2O2 = hypoiodite + H2O
